One subsystem of Sco-GEM, a genome-scale metabolic model of Streptomyces coelicolor A3(2): 3 reactions and 8 genes.
The model file names no subsystems; reactions are grouped by the subsystem or pathway that their identifiers have in BiGG, VMH, KEGG or MetaCyc, so a group may be only a fragment of its pathway.

- 2,4-dichlorophenol + H+ + NADPH + O2 → 3,5-dichlorocatechol + H2O + NADP+ in the cytoplasm. 2,4-dichlorophenol 6-monooxygenase;2,4-dichlorophenol monooxygenase (EC 1.14.13.20), encoded by G_SCO5321 [SCO5321].
- chloroacetate + H2O → Chloride + Glycolate + H+ in the cytoplasm. chloroacetate dehalogenase (EC 3.8.1.3), encoded by G_SCO0404 [SCO0404] or G_SCO0899 [SCO0899] or G_SCO1097 [SCO1097] or G_SCO3446 [SCO3446] or G_SCO7205 [SCO7205] or G_SCO7440 [SCO7440].
- 2,5-dichloro-2,5-cyclohexadiene-1,4-diol + NAD+ ⇌ 2,5-dichloro-p-quinol + H+ + NADH in the cytoplasm. 2,5-dichloro-2,5-cyclohexadiene-1,4-diol dehydrogenase, encoded by G_SCO4169 [SCO4169].

Subsystem: Chlorocyclohexane and chlorobenzene degradation